Reaction: 2 dodecanoyl-CoA + H2O = H(+) + 2 CoA + (2R)-2-decyl-3-oxotetradecanoate
Mass and charge balanced.
Compounds:
- dodecanoyl-CoA (MNXM1092909; chebi:57375), C33H54N7O17P3S, charge -4, SMILES CCCCCCCCCCCC(=O)SCCNC(=O)CCNC(=O)[C@H](O)C(C)(C)COP(=O)([O-])OP(=O)([O-])OC[C@H]1O[C@@H](N2C=NC3=C2N=CN=C3N)[C@H](O)[C@@H]1OP(=O)([O-])[O-]
- H2O (WATER; mnx:WATER), H2O, charge 0, SMILES [H]O[H]
- H(+) (MNXM1; mnx:PROTON), H, charge 1, SMILES [H+]
- CoA (MNXM727276; chebi:57287), C21H32N7O16P3S, charge -4, SMILES CC(C)(COP(=O)([O-])OP(=O)([O-])OC[C@H]1O[C@@H](N2C=NC3=C2N=CN=C3N)[C@H](O)[C@@H]1OP(=O)([O-])[O-])[C@@H](O)C(=O)NCCC(=O)NCCS
- (2R)-2-decyl-3-oxotetradecanoate (MNXM818409; metacycM:CPD-19859), C24H45O3, charge -1, SMILES CCCCCCCCCCCC(=O)[C@@H](CCCCCCCCCC)C(=O)[O-]

The same reaction in each source database:
- MetaCyc: 2 lauroyl-CoA + H2O => (2R)-2-decyl-3-oxotetradecanoate + 2 coenzyme A + H+
- ModelSEED: H2O + 2 Lauroyl-CoA = 2 CoA + H+ + (2R)-2-decyl-3-oxotetradecanoate

Names: acyl-CoA:acyl-CoA alkyltransferase
EC numbers: 2.3.3.20 (acyl-CoA:acyl-CoA alkyltransferase)
Source identifiers: MetaCyc RXN-18566, ModelSEED rxn42941
MetaNetX MNXR184877
